CPR7 (SGD:S000003793)
GO-CAM causal activity model. Organism: Saccharomyces cerevisiae S288C.

Annotated activities:
- CPR7 acts in protein refolding [direct assay: PMID 10942767]
- CPR7 has obsolete unfolded protein binding [direct assay: PMID 10942767]
- CPR7 has peptidyl-prolyl cis-trans isomerase activity [direct assay: PMID 10942767]
Other statements:
- CPR7 (located in cytosol) [physical interaction: PMID 10942767]